MNXR161622: Phospholipid: diacylglycerol acyltransferase (14:0/20:5(5Z,8Z,11Z,14Z,17Z)/22:6(4Z,7Z,10Z,13Z,16Z,19Z))

Reaction: 1,2-Diacyl-sn-glycerol(14:0/20:5(5Z,8Z,11Z,14Z,17Z)) + Phosphatidylethanolamine(18:0/22:6(4Z,7Z,10Z,13Z,16Z,19Z)) = Triacylglycerol (14:0/20:5(5Z,8Z,11Z,14Z,17Z)/22:6(4Z,7Z,10Z,13Z,16Z,19Z)) + 1-octadecanoyl-sn-glycero-3-phosphoethanolamine
Not balanced or not checked.

The same reaction in each source database:
- BiGG PLDAGAT_MYRS_EPA_DHA_PE_12_c (Phospholipid: diacylglycerol acyltransferase (14:0/20:5(5Z,8Z,11Z,14Z,17Z)/22:6(4Z,7Z,10Z,13Z,16Z,19Z))): 1-Acyl-sn-glycero-3-phosphoethanolamine (n-C18:0) + Triacylglycerol (14:0/20:5(5Z,8Z,11Z,14Z,17Z)/22:6(4Z,7Z,10Z,13Z,16Z,19Z)) = 1,2-Diacyl-sn-glycerol(14:0/20:5(5Z,8Z,11Z,14Z,17Z)) + Phosphatidylethanolamine(18:0/22:6(4Z,7Z,10Z,13Z,16Z,19Z))
